Organism: Homo sapiens
Source: CollecTRI2
Regulator class: candidate transcription cofactor
Content: signed links from curated resources and from text mining of abstracts (ExTRI2); counts in brackets are statements of an increase or a decrease

Activated targets (237):
- A2M: ExTRI2; PMID 11466367
- ABCB1: ExTRI2; PMID 15655831, 29181822
- ABCG2: ExTRI2 (2 up, 0 down); PMID 21712253, 33773562
- ADAM12: ExTRI2; PMID 20688878
- AGER: ExTRI2; PMID 33760170, 25596942
- AGT: ExTRI2; PMID 16014023
- ALOX15: ExTRI2; PMID 37809643, 37451370
- AMOTL1: ExTRI2; PMID 23793505
- APOBEC3A: ExTRI2; PMID 34389714
- BAG3: ExTRI2 (2 up, 0 down); PMID 25766331
- BATF: ExTRI2; PMID 11279141
- BCL10 (BCL10 immune signaling adaptor): ExTRI2; PMID 10187770
- BCL2: ExTRI2 (15 up, 9 down); PMID 11520908, 37442494, 16410078, 18279996, 12032828, 15501956, 25220584, 12170775 and 17 more
- BIRC2: ExTRI2 (3 up, 0 down); PMID 15756023, 16628233, 16453001, 24785328
- BIRC5: ExTRI2; PMID 31100403
- BMP2: ExTRI2; PMID 12759356
- BTK: ExTRI2; PMID 15501956
- CALM3: ExTRI2; PMID 16249517
- CASP1: ExTRI2; PMID 35714510
- CASP3 (caspase 3): ExTRI2 (3 up, 2 down); PMID 12725325, 24933061, 34578957, 31703572, 22194879, 10692445, 37249647
- CASP4: ExTRI2; PMID 25695505
- CAST: ExTRI2; PMID 22288381
- CAT: ExTRI2 (2 up, 1 down); PMID 32398095, 11728812, 37809643
- CCL2 (C-C motif chemokine ligand 2): ExTRI2 (16 up, 12 down); PMID 21646597, 12164866, 21737781, 10415047, 12115625, 12234286, 31669588, 11006087 and 18 more
- CCL20: ExTRI2 (4 up, 1 down); PMID 23118497, 12023359, 16409294, 19939449
- CCL4: ExTRI2 (2 up, 0 down); PMID 12068083, 11342414
- CCL4L2: ExTRI2; PMID 19796012
- CCN2: ExTRI2 (2 up, 0 down); PMID 22042038, 17965732
- CCNA2 (cyclin A2): ExTRI2; PMID 12640121
- CCNB1: ExTRI2; PMID 12640121
- CCND1: ExTRI2 (21 up, 2 down); PMID 10464245, 15831813, 16123159, 15756023, 31646521, 16231352, 15256061, 27693211 and 18 more
- CCND2: ExTRI2 (2 up, 0 down); PMID 14978074, 10359527
- CCR7: ExTRI2; PMID 15501956
- CD14: ExTRI2; PMID 12482856
- CD274: ExTRI2 (5 up, 1 down); PMID 36007522, 37377974, 37666053, 30844110, 36091822
- CD40: ExTRI2, TRRUST (2 up, 1 down); PMID 9733827, 17636246, 28214521, 10072527
- CD40LG: ExTRI2 (2 up, 0 down); PMID 11279141, 10949181
- CD44: ExTRI2; PMID 33773562
- CD74: ExTRI2; PMID 29476963
- CD82: ExTRI2 (2 up, 0 down); PMID 11279141, 11212267
- CD83: ExTRI2; PMID 11275263, 17636246
- CD8A: ExTRI2; PMID 27339895
- CDK2: ExTRI2; PMID 10359527
- CDK4: ExTRI2 (2 up, 0 down); PMID 24296733, 14621993
- CDKN1A (cyclin dependent kinase inhibitor 1A): ExTRI2 (4 up, 0 down); PMID 23577221, 17565690, 10644980, 23028875
- CDKN1B: ExTRI2; PMID 25932965
- CFTR: ExTRI2; PMID 11278608
- CHI3L1: ExTRI2; PMID 25681350
- COL11A2: ExTRI2; PMID 31703572
- CRHR1: ExTRI2; PMID 20233629
- CRP: ExTRI2; PMID 17652082
- CSF2: ExTRI2 (2 up, 0 down); PMID 16143885, 32617021, 12444034
- CTNNB1: ExTRI2; PMID 34342105
- CTSK: ExTRI2; PMID 26760306
- CX3CL1: ExTRI2 (3 up, 1 down); PMID 18606701, 10770292, 18436581, 14514721
- CXCL1: ExTRI2 (6 up, 3 down); PMID 22615136, 10096573, 21334428, 12115625, 10339475, 24692067, 12296854
- CXCL10: ExTRI2 (6 up, 5 down); PMID 21062959, 12946268, 20868737, 17970697, 10756005, 23250032, 28209986, 28836948 and 3 more
- CXCL12: ExTRI2; PMID 31831012
- CXCL2: ExTRI2 (2 up, 1 down); PMID 22615136, 24692067
- CXCL3: ExTRI2 (7 up, 3 down); PMID 17015748, 10731724, 12914794, 14597166, 9338014, 20473944, 19234608, 12794158 and 1 more
- CXCL8: ExTRI2, TRRUST (60 up, 21 down); PMID 12296854, 12393170, 15142865, 9731513, 9774447, 16809637, 18048362, 12164866 and 76 more
- CXCL9: ExTRI2; PMID 12946268
- CXCR4: ExTRI2 (3 up, 1 down); PMID 29873242, 16267013, 28402272, 31746344
- CYBB: ExTRI2 (2 up, 1 down); PMID 23978445, 21372137, 18523147
- CYP19A1: ExTRI2; PMID 18483177
- DAPK3: ExTRI2; PMID 34822840
- DCN: ExTRI2; PMID 22414830
- DDIT3: ExTRI2 (2 up, 1 down); PMID 30770792, 12640121, 20797985
- DEFB124: ExTRI2; PMID 24955228
- DEFB4A: ExTRI2 (2 up, 1 down); PMID 24368180, 19623255, 18362142, 20575976
- EDN1: ExTRI2 (3 up, 0 down); PMID 27122056, 35730208
- EFNA1: ExTRI2; PMID 11278471
- EGFR: ExTRI2 (2 up, 1 down); PMID 15115657, 15177893, 15147726
- EIF2AK2: ExTRI2; PMID 26906558
- EPO: ExTRI2; PMID 12482504
- ERBB2: ExTRI2; PMID 18483177
- FAS: ExTRI2, TRRUST, NTNU Curated (6 up, 5 down); PMID 9733827, 10871852, 15382040, 19710540, 10692445, 12181748, 29526802, 10022897 and 2 more
- FCGR1A: ExTRI2; PMID 16516295
- FCGRT: ExTRI2; PMID 17709515
- FGFBP1: ExTRI2; PMID 28710602
- FSCN1: ExTRI2; PMID 25105941
- GADD45B (growth arrest and DNA damage inducible beta): ExTRI2; PMID 11279141
- GAL: ExTRI2; PMID 21352816
- GCLC: ExTRI2 (2 up, 0 down); PMID 9175757, 37809643
- GCLM: ExTRI2; PMID 37809643
- GJA1: ExTRI2; PMID 29507100
- GJA3: ExTRI2; PMID 29507100
- GLI2: ExTRI2; PMID 21454528
- GRIN1: ExTRI2; PMID 14970236
- GRK5: ExTRI2; PMID 22389501
- HIF1A: ExTRI2 (7 up, 2 down); PMID 19456861, 16050135, 22343340, 35939045, 26771605, 30099443
- HMOX1: ExTRI2 (10 up, 2 down); PMID 18768868, 11592943, 15345139, 15588712, 19752329, 17307160, 18073186, 21620964 and 3 more
- HOXB7 (homeobox B7): ExTRI2; PMID 12972430
- HOXC4: ExTRI2; PMID 23178148
- HPSE: ExTRI2; PMID 35073921
- IAPP: ExTRI2; PMID 21589925
- ICAM1 (intercellular adhesion molecule 1): ExTRI2, TRRUST, NTNU Curated (36 up, 18 down); PMID 12490396, 9733827, 9990039, 20674161, 22042038, 10930447, 10666107, 25533502 and 43 more
- IER3: ExTRI2; PMID 11934837
- IFNG: ExTRI2 (3 up, 1 down); PMID 10227974, 18560378, 22017688, 29953499
- IGF1R: ExTRI2; PMID 25520502
- IKBKE: ExTRI2; PMID 17259348
- IL12B: ExTRI2 (2 up, 0 down); PMID 25577342, 17578844
- IL13 (interleukin 13): ExTRI2; PMID 11971184
- IL15: ExTRI2; PMID 27260411
- IL17C: ExTRI2; PMID 36130829
- IL1B: ExTRI2, TRRUST (24 up, 13 down); PMID 15228586, 21646597, 21078560, 10523657, 31126962, 33505510, 15920723, 31762728 and 29 more
- IL2 (interleukin 2): ExTRI2 (5 up, 2 down); PMID 10092088, 29953499, 16472984, 7982907, 32817348, 12884855
- IL2RA: ExTRI2; PMID 11781710
- IL2RB: ExTRI2; PMID 10087185
- IL32: ExTRI2, GOA (4 up, 0 down); PMID 21152864, 18239058, 23534905
- IL33: ExTRI2; PMID 21684348
- IL6: ExTRI2, NTNU Curated (47 up, 22 down); PMID 8824277, 21646597, 9535726, 28192702, 17299402, 11886848, 12924514, 17952619 and 61 more
- IL6R: ExTRI2; PMID 25501661
- IL9: ExTRI2; PMID 17578844
- IRAK1: ExTRI2; PMID 16385231
- IRF1: ExTRI2 (2 up, 0 down); PMID 18694960, 11739238
- ISYNA1: ExTRI2 (5 up, 1 down); PMID 16298169, 30353135, 31692453, 18792767, 22540890, 22115618, 28539967, 29671417
- ITGA2: ExTRI2; PMID 9456329
- ITGA5: ExTRI2 (2 up, 0 down); PMID 17384273
- ITGAM (integrin subunit alpha M): ExTRI2; PMID 21352816
- ITGAV: ExTRI2 (2 up, 0 down); PMID 24550382, 26771605
- ITGB1: ExTRI2 (3 up, 0 down); PMID 24550382, 17384273
- JAG1: ExTRI2; PMID 15845452, 10329626
- JUN (Jun proto-oncogene, AP-1 transcription factor subunit): ExTRI2; PMID 29659255
- KDR: ExTRI2 (3 up, 0 down); PMID 16872509, 16899768
- KL: ExTRI2; PMID 21719790
- KRT10: ExTRI2; PMID 20887552
- LCN2: ExTRI2 (2 up, 0 down); PMID 16322095, 36781380
- LGALS4: ExTRI2; PMID 8361766
- LIPG: ExTRI2; PMID 20688330
- LYN: ExTRI2; PMID 15501956
- MAPK14: ExTRI2; PMID 36594064
- MCL1: ExTRI2 (2 up, 0 down); PMID 31703572, 35222445
- MDM2: ExTRI2; PMID 12824895
- MIR155HG: ExTRI2; PMID 12661002
- MIR200B: ExTRI2; PMID 26433127
- MLIP: ExTRI2; PMID 23577221
- MMP1: ExTRI2, TRRUST, NTNU Curated (7 up, 6 down); PMID 11376631, 17295438, 10318942, 12006388, 17097317, 31569263, 28948464, 20435591 and 5 more
- MMP12: ExTRI2 (2 up, 0 down); PMID 22799384
- MMP13 (matrix metallopeptidase 13): ExTRI2 (3 up, 1 down); PMID 17295438, 23331101, 27364595, 31305294
- MMP2: ExTRI2 (3 up, 6 down); PMID 19816602, 18606063, 16012053, 19883646, 26433658
- MMP28: ExTRI2; PMID 17015748
- MMP3: ExTRI2, TRRUST (4 up, 2 down); PMID 11376631, 17295438, 25267645, 36633805, 17184586, 26748661, 33515544, 19007749 and 1 more
- MMP7: ExTRI2; PMID 17977560
- MMP9 (matrix metallopeptidase 9): ExTRI2, TRRUST (28 up, 8 down); PMID 11376631, 19187648, 16780951, 9755853, 21742938, 30087244, 27907201, 22926441 and 34 more
- MPO: ExTRI2; PMID 14560113
- MSR1: ExTRI2; PMID 16938301
- MSX2 (msh homeobox 2): ExTRI2; PMID 20004646
- MUC5AC: ExTRI2 (7 up, 4 down); PMID 24748189, 15485666, 34565719, 32753566, 33281120, 37254459, 22576247, 37024262
- MUC5B: ExTRI2; PMID 26574733
- MX1: ExTRI2; PMID 26906558
- MYH6: ExTRI2; PMID 19620128
- MYLK3: ExTRI2; PMID 24769544
- MZF1: ExTRI2; PMID 36778111
- NCF1: ExTRI2 (3 up, 0 down); PMID 18523147, 37809643, 37451370
- NFE2L2: ExTRI2; PMID 24759106
- NFKBIZ: ExTRI2; PMID 33038250
- NLRP3: ExTRI2 (4 up, 0 down); PMID 25863775, 35944388, 35714510, 33835525, 36881383
- NLRX1: ExTRI2; PMID 35259612
- NOD2: ExTRI2; PMID 12194982
- NOS1: ExTRI2; PMID 18508038
- NOS2: ExTRI2, TRRUST (92 up, 34 down); PMID 17478759, 10629862, 17035338, 10455876, 15175222, 17015748, 11518681, 28192702 and 110 more
- NOX1: ExTRI2; PMID 29957360
- NOX4: ExTRI2; PMID 29507100
- NPPA: ExTRI2 (2 up, 0 down); PMID 11381115, 12486112
- NQO1: ExTRI2; PMID 37809643
- ORAI1: ExTRI2; PMID 25849886
- P2RY2 (purinergic receptor P2Y2): ExTRI2; PMID 19317852
- PARP1 (poly(ADP-ribose) polymerase 1): ExTRI2; PMID 37249647
- PDGFRA: ExTRI2; PMID 9759865
- PEA15: ExTRI2; PMID 11279141
- PGP: ExTRI2; PMID 15655831
- PIGR: ExTRI2 (2 up, 0 down); PMID 14678201
- PIK3CD: ExTRI2; PMID 15501956
- PIM1: ExTRI2; PMID 11777968
- PIM2 (Pim-2 proto-oncogene, serine/threonine kinase): ExTRI2; PMID 11279141
- PLAU: ExTRI2 (7 up, 2 down); PMID 10467400, 9914486, 28402272, 16012053, 12771144, 7479032, 14534291, 14699120 and 1 more
- PLAUR: ExTRI2 (2 up, 0 down); PMID 33962660, 16288038
- PON2: TRRUST; PMID 19401157
- POU1F1: ExTRI2; PMID 12972430
- POU2F2: ExTRI2; PMID 18544347
- PRL: ExTRI2; PMID 16254029
- PROKR2: ExTRI2; PMID 21224062
- PROM1: ExTRI2; PMID 27059791
- PTAFR: ExTRI2; PMID 24612488
- PTGS2: ExTRI2, NTNU Curated (57 up, 18 down); PMID 15728492, 18752821, 17627037, 19774455, 33505510, 21077850, 22194879, 23274568 and 70 more
- PVR: ExTRI2; PMID 32069911
- PYCARD: ExTRI2 (3 up, 0 down); PMID 16715133, 35714510, 36881383
- RAP1A (RAP1A, member of RAS oncogene family): ExTRI2; PMID 29764501
- REL: ExTRI2 (2 up, 2 down); PMID 12414938, 10713713, 9488436, 9710628, 7935451, 15143182, 32817348
- RELA: ExTRI2, TRRUST (11 up, 5 down); PMID 9500973, 11278471, 18606063, 20173029, 15713458, 17148610, 15016307, 31802830 and 14 more
- RELB: ExTRI2; PMID 9417120, 24227776
- RGS4: ExTRI2 (5 up, 0 down); PMID 19369446, 18260825
- RHOA: ExTRI2; PMID 26662305
- RYR1: ExTRI2; PMID 18272519
- SAT1: ExTRI2; PMID 16757480
- SDC4: ExTRI2 (2 up, 0 down); PMID 16319082, 21949132
- SELE: ExTRI2 (8 up, 6 down); PMID 8878392, 7507507, 7561050, 8871646, 24072078, 10339475, 11500034, 19429369 and 4 more
- SERPINE1: ExTRI2 (2 up, 0 down); PMID 28402272, 37445768
- SHH: ExTRI2 (2 up, 0 down); PMID 18772349, 22995914
- SLC11A2: ExTRI2; PMID 23771608
- SLC26A3: ExTRI2; PMID 28823863
- SLC39A8: ExTRI2; PMID 34822840
- SMAD7: ExTRI2; PMID 20632282
- SNAI1: ExTRI2 (4 up, 1 down); PMID 17665043, 28412955, 23069812, 27342910, 32152438, 27059791
- SOCS3: ExTRI2; PMID 28687308
- SOX9: ExTRI2 (2 up, 0 down); PMID 10652367, 29059173
- SPP1 (secreted phosphoprotein 1): ExTRI2; PMID 26433658
- STAT1: ExTRI2; PMID 15795279
- STAT3: ExTRI2; PMID 11470914
- SYK: ExTRI2; PMID 15501956
- TCF12: ExTRI2; PMID 23386606
- TGFB1: ExTRI2 (2 up, 0 down); PMID 35900049, 25681335
- TIMP1: ExTRI2 (3 up, 3 down); PMID 21646597, 17012236, 31569263, 26748661
- TIMP2: ExTRI2; PMID 19187648, 19816602
- TLR2: ExTRI2 (6 up, 1 down); PMID 15143169, 24292189, 11867630, 15125785, 31845052, 21076367, 11701768
- TLR4: ExTRI2 (4 up, 1 down); PMID 35216377, 31845052, 35527665, 24637265, 28447579
- TNC: ExTRI2 (2 up, 0 down); PMID 27717868, 10419501
- TNF: ExTRI2 (55 up, 28 down); PMID 24441549, 16039994, 16571608, 11812649, 15629094, 9724317, 17075980, 15898987 and 75 more
- TNFAIP8: ExTRI2; PMID 11346652
- TNFRSF6B: ExTRI2; PMID 19050262
- TNFSF11: ExTRI2; PMID 32790170
- TNFSF13B: ExTRI2; PMID 19187273
- TRAF1: ExTRI2, TRRUST (2 up, 1 down); PMID 9733827, 20700770
- TRIM5 (tripartite motif containing 5): ExTRI2; PMID 23220069
- TRPC1: ExTRI2; PMID 16709572
- TWIST1 (twist family bHLH transcription factor 1): ExTRI2 (3 up, 0 down); PMID 31126962, 33645064
- VCAM1: ExTRI2 (31 up, 13 down); PMID 10484544, 16709959, 8642242, 10930447, 9388244, 7561050, 10497254, 28963466 and 30 more
- VEGFA: ExTRI2 (10 up, 4 down); PMID 16050135, 12538767, 29540699, 22174951, 37086765, 22339951, 26771605, 15256061 and 6 more
- WNT10A: ExTRI2; PMID 11279141
- WNT5A: ExTRI2; PMID 21035559
- XIAP: ExTRI2 (11 up, 4 down); PMID 15075199, 17435549, 18978816, 19878271, 31949127, 15756023, 23423712, 27162557 and 7 more
- XRCC5: ExTRI2; PMID 12324457
- XRCC6: ExTRI2; PMID 12324457
- YWHAZ: ExTRI2; PMID 12640121
- ZEB1 (zinc finger E-box binding homeobox 1): ExTRI2; PMID 26045995
- ZFP36: ExTRI2; PMID 19435930

Repressed targets (146):
- AANAT (aralkylamine N-acetyltransferase): ExTRI2; PMID 22654792
- ABCB11 (ATP binding cassette subfamily B member 11): ExTRI2; PMID 26867564
- ABCC2 (ATP binding cassette subfamily C member 2): ExTRI2; PMID 38090515, 26867564
- ABCG5 (ATP binding cassette subfamily G member 5): ExTRI2; PMID 26867564
- ACE (angiotensin I converting enzyme): ExTRI2; PMID 20868737
- ADAMTS4 (ADAM metallopeptidase with thrombospondin type 1 motif 4): ExTRI2; PMID 17295438
- ADAMTS5 (ADAM metallopeptidase with thrombospondin type 1 motif 5): ExTRI2; PMID 31840212
- AHR (aryl hydrocarbon receptor): ExTRI2; PMID 11470802
- AHSG (alpha 2-HS glycoprotein): ExTRI2; PMID 36569120
- AICDA (activation induced cytidine deaminase): ExTRI2; PMID 20596087
- AKR1B10 (aldo-keto reductase family 1 member B10): ExTRI2; PMID 16964378
- AKT1 (AKT serine/threonine kinase 1): ExTRI2 (1 up, 3 down); PMID 33028811, 19517063, 35008842, 12052823
- ANKRD1 (ankyrin repeat domain 1): ExTRI2; PMID 22085644
- ANXA3 (annexin A3): ExTRI2; PMID 32580730
- APOA1 (apolipoprotein A1): ExTRI2 (2 up, 1 down); PMID 12882972
- AR (androgen receptor): ExTRI2; PMID 15678501
- BAX (BCL2 associated X, apoptosis regulator): ExTRI2 (3 up, 5 down); PMID 15746559, 11420692, 17075980, 22339951, 11928223, 32580730, 31100403
- BCL2L1 (BCL2 like 1): ExTRI2 (7 up, 8 down); PMID 15660391, 15265367, 25862560, 10482545, 11266466, 15611130, 15756023, 12226754 and 10 more
- BECN1 (beclin 1): ExTRI2 (1 up, 2 down); PMID 32580730, 37442494, 30231667, 31068309, 27929538
- BIRC3 (baculoviral IAP repeat containing 3): ExTRI2 (5 up, 7 down); PMID 11880364, 10189354, 14639546, 15746559, 14676146, 22326919, 24085292, 22113272 and 4 more
- BRCA1 (BRCA1 DNA repair associated): ExTRI2; PMID 38027811
- BTG2 (BTG anti-proliferation factor 2): ExTRI2 (1 up, 1 down); PMID 23876794
- CALCA (calcitonin related polypeptide alpha): ExTRI2; PMID 21352816
- CAMP (cathelicidin antimicrobial peptide): ExTRI2; PMID 19439978
- CCL11 (C-C motif chemokine ligand 11): ExTRI2 (1 up, 1 down); PMID 21719482
- CCL17 (C-C motif chemokine ligand 17): ExTRI2; PMID 24704449
- CCL22 (C-C motif chemokine ligand 22): ExTRI2; PMID 24704449
- CCL3 (C-C motif chemokine ligand 3): ExTRI2 (1 up, 1 down); PMID 12115625, 11342414, 22187158
- CCL5 (C-C motif chemokine ligand 5): ExTRI2, TRRUST, NTNU Curated (6 up, 11 down); PMID 15228586, 11860704, 21719482, 12115625, 31669588, 21814576, 15609310, 24383830 and 9 more
- CCR2 (C-C motif chemokine receptor 2): ExTRI2; PMID 11279141
- CCR3 (C-C motif chemokine receptor 3): ExTRI2 (2 up, 2 down); PMID 11694538
- CD58 (CD58 molecule): ExTRI2, TRRUST (1 up, 1 down); PMID 9733827
- CD80 (CD80 molecule): ExTRI2; PMID 10072527
- CD86 (CD86 molecule): ExTRI2; PMID 11433385
- CDH1 (cadherin 1): ExTRI2 (1 up, 1 down); PMID 34342105, 27342910
- CFLAR (CASP8 and FADD like apoptosis regulator): ExTRI2 (1 up, 1 down); PMID 11359904, 21188975
- CHIAP1 (chitinase, acidic pseudogene 1): ExTRI2; PMID 12414938
- CLDN1 (claudin 1): ExTRI2; PMID 31835924
- CSF1 (colony stimulating factor 1): ExTRI2; PMID 11368781
- CST7 (cystatin F): ExTRI2; PMID 11279141
- CTSL (cathepsin L): ExTRI2; PMID 16928772
- CXCL11 (C-X-C motif chemokine ligand 11): ExTRI2; PMID 11591697
- CXCL5 (C-X-C motif chemokine ligand 5): ExTRI2 (0 up, 2 down); PMID 12115625, 19007749
- DEDD (death effector domain containing): ExTRI2; PMID 11346652
- DUSP1 (dual specificity phosphatase 1): ExTRI2; PMID 20555314, 28959039
- DYNLL1 (dynein light chain LC8-type 1): ExTRI2; PMID 19628032
- EBI3 (Epstein-Barr virus induced 3): ExTRI2, TRRUST (1 up, 1 down); PMID 9733827
- EGF (epidermal growth factor): ExTRI2; PMID 30844390
- EIF4EBP1 (eukaryotic translation initiation factor 4E binding protein 1): ExTRI2; PMID 16928772
- ENPEP (glutamyl aminopeptidase): ExTRI2; PMID 7878004
- ERBIN (erbb2 interacting protein): ExTRI2 (0 up, 2 down); PMID 32963622
- F3 (coagulation factor III, tissue factor): ExTRI2 (1 up, 1 down); PMID 8642242, 15242552
- FBXO32 (F-box protein 32): ExTRI2 (1 up, 2 down); PMID 16928772, 24933061, 36961398
- FFAR4 (free fatty acid receptor 4): ExTRI2; PMID 28039475
- FGF2 (fibroblast growth factor 2): ExTRI2 (0 up, 2 down); PMID 12414666
- FGF23 (fibroblast growth factor 23): ExTRI2; PMID 33517471
- FGF7 (fibroblast growth factor 7): ExTRI2; PMID 9869450
- FN1 (fibronectin 1): ExTRI2 (1 up, 2 down); PMID 15230856, 21646597, 27364889
- FOS (Fos proto-oncogene, AP-1 transcription factor subunit): ExTRI2 (1 up, 1 down); PMID 32054921, 30682334
- FOXO3 (forkhead box O3): ExTRI2; PMID 16928772
- FOXP3 (forkhead box P3): ExTRI2; PMID 20462637
- G6PC1 (glucose-6-phosphatase catalytic subunit 1): ExTRI2; PMID 15167811
- GFAP (glial fibrillary acidic protein): ExTRI2 (1 up, 2 down); PMID 24488095, 16516312, 15678110
- HAS1 (hyaluronan synthase 1): ExTRI2 (1 up, 1 down); PMID 16258173
- HES1 (hes family bHLH transcription factor 1): ExTRI2 (2 up, 2 down); PMID 20515776, 15536134, 18501024
- HMGB1 (high mobility group box 1): ExTRI2; PMID 28447579
- HSPA5 (heat shock protein family A (Hsp70) member 5): ExTRI2; PMID 30770792
- IFI27 (interferon alpha inducible protein 27): ExTRI2; PMID 17565690
- IFNB1 (interferon beta 1): ExTRI2, TRRUST (6 up, 7 down); PMID 10074115, 11519479, 10215868, 10201924, 8035474, 20008294, 7852394
- IGF2 (insulin like growth factor 2): ExTRI2 (0 up, 2 down); PMID 24558376
- IGKV1-27 (immunoglobulin kappa variable 1-27): ExTRI2; PMID 21618526
- IL10 (interleukin 10): ExTRI2 (1 up, 4 down); PMID 11162833, 19565660, 10072544, 25449573, 18362887
- IL1A (interleukin 1 alpha): ExTRI2 (2 up, 2 down); PMID 10523657, 38014281, 12356823, 35105928
- IL1RN (interleukin 1 receptor antagonist): ExTRI2; PMID 10072544
- IL23A (interleukin 23 subunit alpha): ExTRI2 (1 up, 1 down); PMID 15583831, 31355296
- KCND2 (potassium voltage-gated channel subfamily D member 2): ExTRI2; PMID 21252158
- KCNIP2 (potassium voltage-gated channel interacting protein 2): ExTRI2 (1 up, 1 down); PMID 21252158
- KLF2 (KLF transcription factor 2): ExTRI2; PMID 29301761
- KLK3 (kallikrein related peptidase 3): ExTRI2 (0 up, 2 down); PMID 15678501, 14715080
- MAP1LC3A (microtubule associated protein 1 light chain 3 alpha): ExTRI2; PMID 31068309
- MAPK1 (mitogen-activated protein kinase 1): ExTRI2; PMID 36594064
- MAPK8 (mitogen-activated protein kinase 8): ExTRI2 (1 up, 1 down); PMID 10486261, 36594064
- MERTK (MER proto-oncogene, tyrosine kinase): ExTRI2; PMID 31758542
- MIEN1 (migration and invasion enhancer 1): ExTRI2; PMID 31581708
- MIF (macrophage migration inhibitory factor): ExTRI2; PMID 19640536
- MIR23B (microRNA 23b): ExTRI2; PMID 28035060
- MMP14 (matrix metallopeptidase 14): ExTRI2 (3 up, 4 down); PMID 34342105, 19816602, 29379981, 21627988, 11564733
- MOB1A (MOB kinase activator 1A): ExTRI2 (1 up, 1 down); PMID 10409110
- MUL1 (mitochondrial E3 ubiquitin protein ligase 1): ExTRI2; PMID 23835952
- MYB (MYB proto-oncogene, transcription factor): ExTRI2; PMID 11585920
- MYC (MYC proto-oncogene, bHLH transcription factor): ExTRI2 (2 up, 3 down); PMID 34342105, 10931834, 31100403, 26996564, 21900746
- NAMPT (nicotinamide phosphoribosyltransferase): ExTRI2; PMID 21664630
- NANOG (Nanog homeobox): ExTRI2; PMID 21159656
- NEDD4 (NEDD4 E3 ubiquitin protein ligase): ExTRI2; PMID 16928772
- NFATC1 (nuclear factor of activated T cells 1): ExTRI2 (2 up, 2 down); PMID 30604211, 32054921, 28335757, 30682334, 27735865
- NFKB: NTNU Curated; PMID 10570319
- NFKB1 (nuclear factor kappa B subunit 1): ExTRI2, TRRUST (3 up, 4 down); PMID 9500973, 11278471, 18606063, 20173029, 15713458, 17148610, 31802830, 15143182 and 4 more
- NFKB2 (nuclear factor kappa B subunit 2): NTNU Curated; PMID 10570319
- NOS3 (nitric oxide synthase 3): ExTRI2 (1 up, 1 down); PMID 14570928, 18658029
- NR1H4 (nuclear receptor subfamily 1 group H member 4): ExTRI2; PMID 26867564
- OCLN (occludin): ExTRI2 (0 up, 3 down); PMID 27783995, 21480332, 31415587
- OPTN (optineurin): ExTRI2, NTNU Curated (0 up, 2 down); PMID 19340308
- PDGFB (platelet derived growth factor subunit B): ExTRI2; PMID 22004089
- PDK1 (pyruvate dehydrogenase kinase 1): ExTRI2; PMID 36963369
- PECAM1 (platelet and endothelial cell adhesion molecule 1): ExTRI2; PMID 37086765
- PLP1 (proteolipid protein 1): ExTRI2; PMID 23880092
- PPARG (peroxisome proliferator activated receptor gamma): ExTRI2 (0 up, 4 down); PMID 26279448, 14646597, 16371367
- PPARGC1A (PPARG coactivator 1 alpha): ExTRI2; PMID 22340220
- PRAP1 (proline rich acidic protein 1): ExTRI2 (1 up, 1 down); PMID 29540699, 29650964
- PRSS8 (serine protease 8): ExTRI2; PMID 15610243
- PTEN (phosphatase and tensin homolog): ExTRI2 (1 up, 3 down); PMID 18390835, 16325763, 25417825, 14623898
- PTGES (prostaglandin E synthase): ExTRI2 (1 up, 1 down); PMID 12860389, 16081677
- PTGS1 (prostaglandin-endoperoxide synthase 1): ExTRI2; PMID 12433922
- PTH (parathyroid hormone): ExTRI2; PMID 37337945
- PTX3 (pentraxin 3): ExTRI2; PMID 30628067
- RXRA (retinoid X receptor alpha): ExTRI2; PMID 26867564
- S100A6 (S100 calcium binding protein A6): ExTRI2, TRRUST, SIGNOR (0 up, 5 down); PMID 12859951
- SCGB1A1 (secretoglobin family 1A member 1): ExTRI2; PMID 35083615, 12794158
- SDC1 (syndecan 1): ExTRI2; PMID 30978702
- SELP (selectin P): ExTRI2; PMID 23418625
- SERPINA3 (serpin family A member 3): ExTRI2 (1 up, 2 down); PMID 23041330, 10471086
- SIRT1 (sirtuin 1): ExTRI2; PMID 30691004
- SLPI (secretory leukocyte peptidase inhibitor): ExTRI2; PMID 11279141
- SOD2 (superoxide dismutase 2): ExTRI2, NTNU Curated (3 up, 6 down); PMID 15330761, 23418625, 24047462, 12640121, 12385642, 10962577, 37809643
- SOX18 (SRY-box transcription factor 18): ExTRI2; PMID 24269235
- SOX2 (SRY-box transcription factor 2): ExTRI2; PMID 21159656
- STAT4 (signal transducer and activator of transcription 4): ExTRI2; PMID 17046972
- SULT1E1 (sulfotransferase family 1E member 1): ExTRI2; PMID 28797077
- TARDBP (TAR DNA binding protein): ExTRI2; PMID 32457070
- TCF4 (transcription factor 4): ExTRI2; PMID 34342105
- TGFB2 (transforming growth factor beta 2): ExTRI2; PMID 15678110
- TGFBR2 (transforming growth factor beta receptor 2): ExTRI2; PMID 14500687
- THEM4 (thioesterase superfamily member 4): ExTRI2 (0 up, 2 down); PMID 24771044, 24619416
- TNFRSF10A (TNF receptor superfamily member 10a): ExTRI2 (1 up, 2 down); PMID 16024638, 11283615
- TNFRSF10B (TNF receptor superfamily member 10b): ExTRI2 (1 up, 1 down); PMID 24287697, 11283615
- TNFRSF10C (TNF receptor superfamily member 10c): ExTRI2; PMID 12885939
- TNFRSF14 (TNF receptor superfamily member 14): ExTRI2; PMID 12615723
- TNFRSF1A (TNF receptor superfamily member 1A): ExTRI2; PMID 12615723
- TNFSF10 (TNF superfamily member 10): ExTRI2, TRRUST (1 up, 1 down); PMID 11544302
- TP53 (tumor protein p53): ExTRI2 (2 up, 8 down); PMID 10575010, 28356925, 15969767, 10359527, 17075980, 24073275, 15102862, 7623839 and 2 more
- TRIM63 (tripartite motif containing 63): ExTRI2 (0 up, 2 down); PMID 23835952, 24933061
- TRPC6 (transient receptor potential cation channel subfamily C member 6): ExTRI2; PMID 23525112
- TSLP (thymic stromal lymphopoietin): ExTRI2 (1 up, 1 down); PMID 22578802, 29462589, 29894863
- VDR (vitamin D receptor): ExTRI2; PMID 26322890
- VIM (vimentin): ExTRI2; PMID 27059791
- VPREB1 (V-set pre-B cell surrogate light chain 1): ExTRI2; PMID 11279141

Targets with no sign in the literature, given a positive sign by the database's default rules (35):
- ANK3 (ankyrin 3): ExTRI2; PMID 18321726
- BACE1 (beta-secretase 1): ExTRI2; PMID 32920833, 24824215
- BTRC (beta-transducin repeat containing E3 ubiquitin protein ligase): ExTRI2; PMID 38075198
- CD2 (CD2 molecule): ExTRI2; PMID 11046028
- CD38 (CD38 molecule): ExTRI2; PMID 22027397
- CYP1A1 (cytochrome P450 family 1 subfamily A member 1): ExTRI2; PMID 11470802
- DEPTOR (DEP domain containing MTOR interacting protein): ExTRI2; PMID 27179948
- DUSP2 (dual specificity phosphatase 2): ExTRI2; PMID 11279141
- FASLG (Fas ligand): ExTRI2; PMID 16154149
- GADD45A (growth arrest and DNA damage inducible alpha): ExTRI2; PMID 16353139
- GAST (gastrin): ExTRI2; PMID 26872103
- HAS2 (hyaluronan synthase 2): ExTRI2; PMID 16258173
- HAS3 (hyaluronan synthase 3): ExTRI2; PMID 16258173
- HSPA1A (heat shock protein family A (Hsp70) member 1A): ExTRI2; PMID 15810080
- IGF1 (insulin like growth factor 1): ExTRI2; PMID 18545105
- IL17A (interleukin 17A): ExTRI2; PMID 32464007
- IL4 (interleukin 4): ExTRI2; PMID 18395799
- ISG15 (ISG15 ubiquitin like modifier): ExTRI2; PMID 11279141
- LCK (LCK proto-oncogene, Src family tyrosine kinase): ExTRI2; PMID 12209621
- MICA (MHC class I polypeptide-related sequence A): ExTRI2; PMID 10852384
- NAF1 (nuclear assembly factor 1 ribonucleoprotein): NTNU Curated; PMID 15722553
- NOTCH1 (notch receptor 1): ExTRI2; PMID 11279141
- OLFM4 (olfactomedin 4): ExTRI2; PMID 19908244
- PAX2 (paired box 2): ExTRI2; PMID 16985513
- PCK1 (phosphoenolpyruvate carboxykinase 1): ExTRI2; PMID 20137375
- RGS16 (regulator of G protein signaling 16): ExTRI2; PMID 11279141
- RRAS (RAS related): ExTRI2; PMID 11279141
- SAA1 (serum amyloid A1): ExTRI2; PMID 18175929
- SAA2 (serum amyloid A2): ExTRI2; PMID 18175929
- SOCS1 (suppressor of cytokine signaling 1): ExTRI2; PMID 29079998
- SOD1 (superoxide dismutase 1): ExTRI2; PMID 15317858
- TEK (TEK receptor tyrosine kinase): ExTRI2; PMID 17053836
- UCHL1 (ubiquitin C-terminal hydrolase L1): ExTRI2; PMID 28726275
- VEGFC (vascular endothelial growth factor C): ExTRI2; PMID 30609930
- VIP (vasoactive intestinal peptide): ExTRI2; PMID 26872103

Regulator: NFKBIA (NFKB inhibitor alpha)
